MNXR116550: RXN-10868.c

Reaction: adenosine 3',5'-bisphosphate + a (22R,23R)-28-homobrassinolide sulfate = 3'-phosphoadenylyl sulfate + 28-Homobrassinolide
Not balanced or not checked.
EC numbers: 2.8.2.M2

The same reaction in each source database:
- MetaCyc RXN-10868: 3'-phosphoadenylyl-sulfate + 28-homobrassinolide => adenosine 3',5'-bisphosphate + a (22R,23R)-28-homobrassinolide sulfate
- ModelSEED rxn21167 (RXN-10868.c): 3-phosphoadenylylsulfate + (22R,23R)-28-homobrassinolide = Adenosine 3-5-bisphosphate + 28-Homobrassinosteroid-Sulfates
